MNXR154978: Assumed Passive Diffusion into Extracellular Space

Reaction: 2-(5Z,8Z,11Z,14Z-eicosatetraenoyl)-glycerol (MNXM1167) [side 1] = 2-(5Z,8Z,11Z,14Z-eicosatetraenoyl)-glycerol (MNXM1167) [side 2]
Mass and charge balanced. Transport between compartments.

The same reaction in each source database:
- BiGG C13856te (Assumed Passive Diffusion into Extracellular Space): 2-Arachidonoylglycerol [extracellular] = 2-Arachidonoylglycerol [cytosol]
- BiGG EX_C13856_e (EX C13856): 2-Arachidonoylglycerol [model boundary] = 2-Arachidonoylglycerol [extracellular]
- VMH C13856te: 2-Arachidonoylglycerol [cytosol] => 2-Arachidonoylglycerol [extracellular]
